Text mining of the figure suggests these Homo sapiens genes: GALNT14, XIST, PDK1

Caption: Mechanisms of RNA O-glycosylation in Promoting Tumor Progression through the PI3K-Akt Pathway. Schematic illustration depicting the molecular mechanisms by which RNA O-glycosylation drives tumor progression via sustained activation of the PI3K-Akt pathway. In tumor cells, the long non-coding RNA XIST modulates miR-424-5p expression, which in turn regulates the activity of key glycosylation enzymes, including O-GlcNAc transferase (OGT). Concurrently, O-glycosylation of specific miRNAs (e.g., miR-103a-3p and miR-122-5p, markedly enhancing their stability and prolonging their functional lifespan. These glycosylated miRNAs promote persistent PI3K/AKT pathway activation by suppressing tumor suppressor genes and/or negative regulators. The resulting hyperactivation of the PI3K-Akt signaling cascade ultimately orchestrates multiple pro-tumorigenic phenotypes, including enhanced angiogenesis, increased cell survival, and accelerated tumor cell proliferation, collectively driving tumor progression and metastatic dissemination
Paper: O-glycosylation in Cancer: Emerging Paradigms and Prospects for Precision Oncology. Junhao Wei, et al. Int J Biol Sci. 2026;22(4). PMC12905637, F5
Pathway figure: RNA O-glycosylation in Promoting Tumor Progression through the PI3K-Akt Pathway
